MNXR119245: reaction in the MetaNetX namespace

Reaction: nitrite + NAD(P) + glycerol = NAD(P)H + 2-nitroglycerol
Not balanced or not checked.
Compounds:
- nitrite (MNXM107; chebi:16301), NO2, charge -1, SMILES O=N[O-]
- NAD(P) (MNXM137; metacycM:NAD-P-OR-NOP), C21H25N7O14P2*, charge -1, SMILES [*]O[C@@H]1[C@H](O)[C@@H](COP(=O)([O-])OP(=O)([O-])OC[C@H]2O[C@@H]([N+]3=CC=CC(C(N)=O)=C3)[C@H](O)[C@@H]2O)O[C@H]1N1C=NC2=C(N)N=CN=C21
- glycerol (MNXM89612; chebi:17754), C3H8O3, charge 0, SMILES OCC(O)CO
- NAD(P)H (MNXM162231; metacycM:NADH-P-OR-NOP), C21H26N7O14P2*, charge -2, SMILES [*]O[C@@H]1[C@H](O)[C@@H](COP(=O)([O-])OP(=O)([O-])OC[C@H]2O[C@@H](N3C=CCC(C(N)=O)=C3)[C@H](O)[C@@H]2O)O[C@H]1N1C=NC2=C1N=CN=C2N
- 2-nitroglycerol (MNXM35316; chebi:19720), C3H7NO5, charge 0, SMILES O=[N+]([O-])OC(CO)CO
EC numbers: 1.7.1

The same reaction in each source database:
- MetaCyc RXN-15257: 2-mononitroglycerol + NAD(P)H => glycerol + nitrite + NAD(P)+
- ModelSEED rxn43111: H+ + 2-mononitroglycerol + NADH-P-OR-NOP = Nitrite + Glycerol + NAD-P-OR-NOP
